SynGO synapse annotation of Vcan
Organism: Rattus norvegicus
Type: Gene Ontology causal activity model
Rationale: A total of 296 proteins were identified in a PSD preparation from forebrain or cerebellum by LC-MS/MS. Among these versican (CSPG2) was identified. As versican is generally described as extracellular matrix components we consider the protein as part of the perisynaptic or synaptic extracellular matrix. 13/10/2017 Pim - Since this data concerns High Throughput Data SynGO does not allow inference to a more specific term.. Experimental description: "PSD fractions were prepared from rat forebrains and cerebellum ...", p. 1159
Gene products: Vcan

Annotated activities:
1. activity of Vcan [cell fractionation, mass spectrometry: PMID 16507876]
   occurs in: synapse (part of forebrain) [PMID 16507876]

2. activity of Vcan [cell fractionation, mass spectrometry: PMID 16507876]
   occurs in: synapse (part of cerebellum) [PMID 16507876]